Organism: Aliivibrio salmonicida (strain LFI1238) (Vibrio salmonicida (strain LFI1238))

Sub-pathway: malonyl-CoA from acetyl-CoA
Step 1 of 1: Acetyl-coenzyme A carboxylase carboxyl transferase subunit alpha, gene accA (VSAL_I2411), UniProt B6EJW4, EC 2.1.3.15
  N(6)-carboxybiotinyl-L-lysyl-[protein] + acetyl-CoA = N(6)-biotinyl-L-lysyl-[protein] + malonyl-CoA [RHEA:54728]
  Location: Cytoplasm
  Function: Component of the acetyl coenzyme A carboxylase (ACC) complex. First, biotin carboxylase catalyzes the carboxylation of biotin on its carrier protein (BCCP) and then the CO(2) group is transferred by the carboxyltransferase to acetyl-CoA to form malonyl-CoA.
  Evidence for the pathway: by sequence model

Pathway: malonyl-CoA biosynthesis (lipid metabolism) in Aliivibrio salmonicida (strain LFI1238) (Vibrio salmonicida (strain LFI1238)).
